L-isoleucine biosynthesis in Rickettsia prowazekii (strain Madrid E)

Class: Amino-acid biosynthesis

Sub-pathway: L-isoleucine from 2-oxobutanoate
Step 4 of 4: Probable branched-chain-amino-acid aminotransferase, gene ilvE (RP428), UniProt O05970, EC 2.6.1.42
  L-leucine + 2-oxoglutarate = 4-methyl-2-oxopentanoate + L-glutamate [RHEA:18321]
  L-isoleucine + 2-oxoglutarate = (S)-3-methyl-2-oxopentanoate + L-glutamate [RHEA:24801]
  L-valine + 2-oxoglutarate = 3-methyl-2-oxobutanoate + L-glutamate [RHEA:24813]
  Cofactors: pyridoxal 5'-phosphate
  Function: Acts on leucine, isoleucine and valine.
